microRNA: hsa-miR-5705
Species: Homo sapiens
Database: miRTarBase
Content: experimentally tested microRNA to target interactions; genes are those of the organism named

Weak evidence from HITS-CLIP, PMID 23824327 (2):
- LNPEP (leucyl and cystinyl aminopeptidase)
- ZNF581 (zinc finger protein 581)

Weak evidence from PAR-CLIP, PMID 20371350 (4):
IGFBP5, PDIA6, TFIP11, MRPS14

Weak evidence from PAR-CLIP, PMID 21572407 (1):
- PIP5K1C (phosphatidylinositol-4-phosphate 5-kinase type 1 gamma)

Weak evidence from PAR-CLIP, PMID 22100165 (2):
GOLGA8A, GOLGA8B

Weak evidence from PAR-CLIP, PMID 23446348 (1):
- CHIC1 (cysteine rich hydrophobic domain 1)

Weak evidence from PAR-CLIP, PMID 26701625 (1):
PRRC2B
